Olfr1350 (MGI:MGI:3031184)
Organism: Mus musculus
Type: Gene Ontology causal activity model

Annotated activities:
- Or5bw2 acts causally upstream of or within sensory perception of smell [sequence alignment: PMID 14611657]
- Or5bw2 acts causally upstream of or within G protein-coupled receptor signaling pathway [sequence alignment: PMID 14611657]
- Or5bw2 has olfactory receptor activity [sequence alignment: PMID 14611657]
Other statements:
- Or5bw2 (located in membrane) [sequence alignment: PMID 14611657]